Organism: Homo sapiens

Regulation collected from pathway and interaction resources:
- AKT1 (RAC-alpha serine/threonine-protein kinase) acts on [this gene product] [PhosphoSite; PMID 31399647]
- CSNK1D (Casein kinase I isoform delta) inhibits [this gene product] [PhosphoSite, SIGNOR, iPTMnet; PMID 28581525]
- FBXW7 (F-box/WD repeat-containing protein 7) inhibits [this gene product] [SIGNOR; PMID 28581525]
- GSK3B (Glycogen synthase kinase-3 beta) inhibits [this gene product] [PhosphoSite, REACH, SIGNOR, Sparser, iPTMnet; PMID 28581525]
- Phosphorylation at Thr150 by AKT1 [PhosphoSite]
- Phosphorylation at Ser224 by AKT1 [PhosphoSite]
- Phosphorylation at Thr234 by AKT1 [PhosphoSite]
- Phosphorylation at Thr262 by AKT1 [PhosphoSite]
- Phosphorylation at Ser391 by GSK3B [PhosphoSite, REACH, SIGNOR; PMID 28581525]
- Phosphorylation at Ser396 by CSNK1D [PhosphoSite, SIGNOR; PMID 28581525]

Intercellular roles and location: intracellular

Target: ZNF322
Identifier: Q6U7Q0
Protein name: Zinc finger protein 322